# FAA1, long-chain fatty acid-CoA ligase FAA1 (Saccharomyces cerevisiae S288c)

Lipid-related gene in the LIPID MAPS Proteome Database (LMP007307). Gene ID 854495. UniProt P30624.

Synonyms: -
EC Number: 6.2.1.3
Biophysicochemical Properties: Temperature dependence: Optimum temperature is 30 degrees Celsius.;
Catalytic Activity: ATP + a long-chain fatty acid + CoA = AMP + diphosphate + an acyl-CoA.
Cofactor: Name=Mg(2+); Xref=ChEBI:CHEBI:18420;
Function: Esterification, concomitant with transport, of exogenous long-chain fatty acids into metabolically active CoA thioesters for subsequent degradation or incorporation into phospholipids. It may supplement intracellular myristoyl-CoA pools from exogenous myristate. Preferentially acts on C12:0-C16:0 fatty acids with myristic and pentadecanic acid (C15:0) having the highest activities.
Similarity: Belongs to the ATP-dependent AMP-binding enzyme family. {ECO:0000305}.
KEGG pathways: Fatty acid degradation; Peroxisome
BioCyc pathways: fatty acid beta-oxidation (peroxisome)
GO function: ATP binding (IEA); long-chain fatty acid-CoA ligase activity (IDA); medium-chain fatty acid-CoA ligase activity (IDA)
GO process: long-chain fatty acid metabolic process (IDA); long-chain fatty acid transport (IMP); long-chain fatty-acyl-CoA metabolic process (IMP)
GO component: lipid particle (IDA)
Domains: AMP-binding, conserved site; AMP-dependent synthetase/ligase